Pathway: menaquinone biosynthesis
Organism: Actinobacillus succinogenes (strain ATCC 55618 / DSM 22257 / CCUG 43843 / 130Z)

Class: Quinol/quinone metabolism

Member: 2-succinyl-5-enolpyruvyl-6-hydroxy-3-cyclohexene-1-carboxylate synthase, gene menD (Asuc_0785), UniProt A6VMF8, EC 2.2.1.9
  isochorismate + 2-oxoglutarate + H(+) = 5-enolpyruvoyl-6-hydroxy-2-succinyl-cyclohex-3-ene-1-carboxylate + CO2 [RHEA:25593]
  Cofactors: Mg(2+), Mn(2+), thiamine diphosphate
  Evidence for the pathway: by sequence model
